MIR526A2 (Homo sapiens): relations recorded in Comparative Toxicogenomics Database

MIR526A2 is affected by benzo[a]pyrene [PMID 27901495]; chromium(6+) [PMID 35101437].